Caption: A proposed working model illustrating how the TSWV directly recruits the host NbPGK into the condensates of N protein and RNA via PS to reprogramme the glycolytic pathway, thereby generating ATP not only to supply energy for viral replication via ribonucleoprotein complexes but also to act as a promoter to regulate the PS network facilitating condensate formation. F10 specifically targets the sites Arg94, Lys192 and Gly228 on TSWV N to inhibit the formation of BMC and suppress viral replication
Paper: Tomato Spotted Wilt Virus Reprogrammes Host Glycolysis to Facilitate Proliferation by a Phase‐Separated Co‐Aggregate of Nucleocapsid Protein and Phosphoglycerate Kinase. Guangcheng Zu, et al. Plant Biotechnol J. 2026 May;24(5). PMC13110190, F8
Pathway figure: Tomato Spotted Wilt Virus Reprogrammes Host Glycolysis to Facilitate Proliferation by a Phase‐Separated Co‐Aggregate of Nucleocapsid Protein and Phosphoglycerate Kinase
